PKM (pyruvate kinase, muscle)
Signalling relations curated in SPIKE. Organism: Homo sapiens.

Upstream: ATM regulates (effect not stated) PKM by phosphorylation. Shelly [Matsuoka 2007, PMID 17525332]
Upstream: HIF-1 activates (+) PKM by transcription regulation [Hirota 2002, PMID 14517667]
Upstream: DAPK1 activates (+) PKM by physical interaction [Mor 2011, PMID 21725354]
Downstream: PKM activates (+) Glycolysis by indirect [Boiteux 1981, PMID 6115423]
Interacts with: NDRG1 (Y2H) [PMID 17145710, 17220478]; HSP90AB1 (Y2H) [PMID 16263121, 17145710]; H2AX (IP) [PMID 20000738]; EXOSC5 (IP) [PMID 15231747, 16189514]; ARRB1 (IP) [PMID 17620599]; ARAF (Y2H) [PMID 12620389, 17145710]; AP2M1 (IP) [PMID 16713569]; ARRB2 (IP) [PMID 17620599]; RAF1 (Y2H) [PMID 12620389, 17145710]; OLFM2 (IP) [PMID 16169070]; ZHX2 (Y2H) [PMID 12620389]; YWHAZ [PMID 15161933]; GRB2 (Y2H) [PMID 17145710]